Curated chemical-gene interactions, Comparative Toxicogenomics Database (part 1 of 2)
Organism: Homo sapiens

Interactions in context:
- ferrostatin-1 inhibits the reaction [[Polystyrenes results in increased abundance of the compound] which results in increased expression of ACSL4 mRNA] (PMID 39532264)
- [Polystyrenes results in increased abundance of the compound] which results in increased expression of ACSL4 mRNA (PMID 39532264)
- [Polystyrenes results in increased abundance of the compound] which results in increased expression of ACTA2 protein (PMID 39532264)
- [Polyethylene Terephthalates results in increased abundance of the compound] which results in decreased expression of AGPAT1 mRNA (PMID 39580014)
- [Polystyrenes results in increased abundance of the compound] which affects the expression of AKNA mRNA (PMID 38100851)
- [Polyethylene Terephthalates results in increased abundance of the compound] which results in decreased expression of ALDH6A1 mRNA (PMID 39580014)
- [Polyethylene Terephthalates results in increased abundance of the compound] which results in increased expression of ANGPTL4 mRNA (PMID 39580014)
- [Polystyrenes results in increased abundance of the compound] which results in decreased expression of ARRDC4 mRNA (PMID 38100851)
- [Polystyrenes results in increased abundance of the compound] which results in decreased expression of ASPM mRNA (PMID 38100851)
- [the compound results in increased abundance of Polystyrenes] which results in increased expression of BAX mRNA (PMID 38799687)
- [the compound results in increased abundance of Polystyrenes] which affects the expression of BCL2 mRNA (PMID 38799687)
- [the compound results in increased abundance of Polystyrenes] which results in increased expression of BCL2 protein (PMID 38799687)
- [the compound results in increased abundance of Polystyrenes] which results in increased expression of and results in increased cleavage of CASP1 protein (PMID 39087870)
- [the compound results in increased abundance of Polystyrenes] which results in increased expression of CASP1 mRNA (PMID 39087870)
- NLRP3 protein affects the reaction [[the compound results in increased abundance of Polystyrenes] which results in increased expression of and results in increased cleavage of CASP1 protein] (PMID 39087870)
- NLRP3 protein affects the reaction [[the compound results in increased abundance of Polystyrenes] which results in increased expression of CASP1 mRNA] (PMID 39087870)
- [the compound results in increased abundance of Polystyrenes] which results in decreased expression of and results in increased cleavage of CASP3 protein (PMID 38799687)
- [the compound results in increased abundance of Polystyrenes] which results in increased expression of CASP3 mRNA (PMID 38799687)
- [the compound results in increased abundance of Polystyrenes] which results in increased expression of CAT mRNA (PMID 38799687)
- [Polystyrenes results in increased abundance of the compound] which results in decreased expression of CDCA3 mRNA (PMID 38100851)
- ICG 001 inhibits the reaction [[the compound results in increased abundance of Polystyrenes analog] which results in decreased expression of CDH1 protein] (PMID 39053876)
- ICG 001 inhibits the reaction [[the compound results in increased abundance of Polystyrenes] which results in decreased expression of CDH1 protein] (PMID 39053876)
- [the compound results in increased abundance of Polystyrenes analog] which results in decreased expression of CDH1 protein (PMID 39053876)
- [the compound results in increased abundance of Polystyrenes] which results in decreased expression of CDH1 protein (PMID 39053876)
- [the compound results in increased abundance of Polystyrenes analog] which results in increased expression of CDKN1A protein (PMID 39053876)
- [the compound results in increased abundance of Polystyrenes] which results in increased expression of CDKN1A mRNA (PMID 38799687)
- [the compound results in increased abundance of Polystyrenes] which results in increased expression of CDKN1A protein (PMID 38799687)
- [Polystyrenes results in increased abundance of the compound] which results in decreased expression of CENPE mRNA (PMID 38100851)
- [Polyethylene Terephthalates results in increased abundance of the compound] which results in decreased expression of CNN1 mRNA (PMID 39580014)
- ferrostatin-1 inhibits the reaction [[Polystyrenes results in increased abundance of the compound] which results in increased expression of CTGF mRNA] (PMID 39532264)
- [Polystyrenes results in increased abundance of the compound] which results in increased expression of CTGF mRNA (PMID 39532264)
- [the compound results in increased abundance of Polystyrenes analog] which results in increased expression of CTNNB1 protein (PMID 39053876)
- [the compound results in increased abundance of Polystyrenes] which results in increased expression of CTNNB1 protein (PMID 39053876)
- [Polyethylene Terephthalates results in increased abundance of the compound] which results in increased expression of CXCL2 mRNA (PMID 39580014)
- [the compound results in increased abundance of Polystyrenes] which results in increased expression of CXCL8 mRNA (PMID 38799687)
- [the compound results in increased abundance of Polystyrenes] which results in increased secretion of CXCL8 protein (PMID 38799687)
- [[Polystyrenes results in increased abundance of the compound] which co-treated with sodium arsenite] results in increased expression of CYP24A1 mRNA (PMID 38100851)
- [[Polystyrenes results in increased abundance of the compound] which co-treated with sodium arsenite] results in increased expression of CYP26B1 mRNA (PMID 38100851)
- [Polyethylene Terephthalates results in increased abundance of the compound] which results in decreased expression of DGKH mRNA (PMID 39580014)
- [Polyethylene Terephthalates results in increased abundance of the compound] which results in decreased expression of DGKK mRNA (PMID 39580014)
- [Polyethylene Terephthalates results in increased abundance of the compound] which results in increased expression of DMBT1 mRNA (PMID 39580014)
- [Polyethylene Terephthalates results in increased abundance of the compound] which results in decreased expression of ELF3 mRNA (PMID 39580014)
- [Polystyrenes results in increased abundance of the compound] which results in decreased expression of EPN3 mRNA (PMID 38100851)
- [Polystyrenes results in increased abundance of the compound] which affects the expression of ERO1B mRNA (PMID 38100851)
- [Polyethylene Terephthalates results in increased abundance of the compound] which results in increased expression of ESM1 mRNA (PMID 39580014)
- [Polystyrenes results in increased abundance of the compound] which results in decreased expression of FAM83D mRNA (PMID 38100851)
- ferrostatin-1 inhibits the reaction [[Polystyrenes results in increased abundance of the compound] which results in increased expression of FN1 protein] (PMID 39532264)
- [Polystyrenes results in increased abundance of the compound] which results in increased expression of FN1 protein (PMID 39532264)
- 3-methyladenine inhibits the reaction [[Polystyrenes results in increased abundance of the compound] which results in decreased expression of FTH1 protein] (PMID 39532264)
- [Polystyrenes results in increased abundance of the compound] which results in decreased expression of FTH1 protein (PMID 39532264)
- 3-methyladenine inhibits the reaction [[Polystyrenes results in increased abundance of the compound] which results in decreased expression of FTL protein] (PMID 39532264)
- ferrostatin-1 inhibits the reaction [[Polystyrenes results in increased abundance of the compound] which results in decreased expression of FTL protein] (PMID 39532264)
- [Polystyrenes results in increased abundance of the compound] which results in decreased expression of FTL protein (PMID 39532264)
- [Polyethylene Terephthalates results in increased abundance of the compound] which results in decreased expression of GK mRNA (PMID 39580014)
- [the compound results in increased abundance of Polystyrenes analog] which results in increased expression of GLB1 protein (PMID 39053876)
- [the compound results in increased abundance of Polystyrenes] which results in increased activity of GLB1 protein (PMID 38799687)
- [the compound results in increased abundance of Polystyrenes] which results in increased expression of GLB1 protein (PMID 39053876)
- [Polyethylene Terephthalates results in increased abundance of the compound] which results in increased expression of GLYCTK mRNA (PMID 39580014)
- [Polyethylene Terephthalates results in increased abundance of the compound] which results in increased expression of GPAT4 mRNA (PMID 39580014)
- [the compound results in increased abundance of Polystyrenes] which results in increased expression of GPX1 mRNA (PMID 38799687)
- [Polystyrenes results in increased abundance of the compound] which results in increased expression of GPX1 mRNA (PMID 39243830)
- ferrostatin-1 inhibits the reaction [[Polystyrenes results in increased abundance of the compound] which results in decreased expression of GPX4 mRNA] (PMID 39532264)
- ferrostatin-1 inhibits the reaction [[Polystyrenes results in increased abundance of the compound] which results in decreased expression of GPX4 protein] (PMID 39532264)
- [Polystyrenes results in increased abundance of the compound] which results in decreased expression of GPX4 protein (PMID 39532264)
- [the compound results in increased abundance of Polystyrenes] which results in increased expression of and results in increased cleavage of GSDMD protein (PMID 39087870)
- [the compound results in increased abundance of Polystyrenes] which results in increased expression of GSDMD mRNA (PMID 39087870)
- NLRP3 protein affects the reaction [[the compound results in increased abundance of Polystyrenes] which results in increased expression of and results in increased cleavage of GSDMD protein] (PMID 39087870)
- NLRP3 protein affects the reaction [[the compound results in increased abundance of Polystyrenes] which results in increased expression of GSDMD mRNA] (PMID 39087870)
- [Polystyrenes results in increased abundance of the compound] which results in decreased expression of GTSE1 mRNA (PMID 38100851)
- [the compound results in increased abundance of Polystyrenes analog] which results in increased expression of H2AX protein (PMID 39053876)
- [the compound results in increased abundance of Polystyrenes] which results in increased expression of HMOX1 mRNA (PMID 38799687)
- ferrostatin-1 inhibits the reaction [[Polystyrenes results in increased abundance of the compound] which results in decreased expression of IL10 mRNA] (PMID 39532264)
- [Polystyrenes results in increased abundance of the compound] which results in decreased expression of IL10 mRNA (PMID 39532264)
- ferrostatin-1 inhibits the reaction [[Polystyrenes results in increased abundance of the compound] which results in decreased expression of IL13 mRNA] (PMID 39532264)
- [Polystyrenes results in increased abundance of the compound] which results in decreased expression of IL13 mRNA (PMID 39532264)
- [the compound results in increased abundance of Polystyrenes] which results in increased expression of IL18 protein (PMID 39087870)
- NLRP3 protein affects the reaction [[the compound results in increased abundance of Polystyrenes] which results in increased expression of IL18 protein] (PMID 39087870)
- [the compound results in increased abundance of Polystyrenes] which results in increased expression of IL1A mRNA (PMID 38799687)
- ferrostatin-1 inhibits the reaction [[Polystyrenes results in increased abundance of the compound] which results in increased expression of IL1B mRNA] (PMID 39532264)
- [the compound results in increased abundance of Polystyrenes analog] which results in increased expression of IL1B protein (PMID 39053876)
- [the compound results in increased abundance of Polystyrenes] which results in increased expression of IL1B mRNA (PMID 38799687)
- [the compound results in increased abundance of Polystyrenes] which results in increased expression of IL1B protein (PMID 39053876, 39087870)
- NLRP3 protein affects the reaction [[the compound results in increased abundance of Polystyrenes] which results in increased expression of IL1B protein] (PMID 39087870)
- [Polystyrenes results in increased abundance of the compound] which results in increased expression of IL1B mRNA (PMID 39532264)
- [Polyethylene Terephthalates results in increased abundance of the compound] which results in increased expression of IL24 mRNA (PMID 39580014)
- ferrostatin-1 inhibits the reaction [[Polystyrenes results in increased abundance of the compound] which results in decreased expression of IL4 mRNA] (PMID 39532264)
- [Polystyrenes results in increased abundance of the compound] which results in decreased expression of IL4 mRNA (PMID 39532264)
- [Polystyrenes results in increased abundance of the compound] which results in decreased expression of IL4 protein (PMID 39532264)
- ferrostatin-1 inhibits the reaction [[Polystyrenes results in increased abundance of the compound] which results in decreased expression of IL6 mRNA] (PMID 39532264)
- [the compound results in increased abundance of Polystyrenes] which results in increased expression of IL6 mRNA (PMID 38799687)
- [Polystyrenes results in increased abundance of the compound] which results in decreased expression of IL6 mRNA (PMID 39532264)
- [Polystyrenes results in increased abundance of the compound] which results in increased secretion of IL6 protein (PMID 39971085)
- TLR4 protein affects the reaction [[Polystyrenes results in increased abundance of the compound] which results in increased secretion of IL6 protein] (PMID 39971085)
- [Polyethylene Terephthalates results in increased abundance of the compound] which results in decreased expression of INPP5B mRNA (PMID 39580014)
- [Polyethylene Terephthalates results in increased abundance of the compound] which results in decreased expression of INPP5F mRNA (PMID 39580014)
- [Polyethylene Terephthalates results in increased abundance of the compound] which results in decreased expression of IPMK mRNA (PMID 39580014)
- [Polyethylene Terephthalates results in increased abundance of the compound] which results in increased expression of ITPKA mRNA (PMID 39580014)
- [Polystyrenes results in increased abundance of the compound] which results in decreased expression of KIF14 mRNA (PMID 38100851)
- [Polystyrenes results in increased abundance of the compound] which results in decreased expression of KIF20A mRNA (PMID 38100851)
- [the compound results in increased abundance of Polystyrenes analog] which results in decreased expression of KL protein (PMID 39053876)
- [the compound results in increased abundance of Polystyrenes] which results in decreased expression of KL protein (PMID 39053876)
- [Polystyrenes results in increased abundance of the compound] which affects the expression of KLHDC7B mRNA (PMID 38100851)
- [Polystyrenes results in increased abundance of the compound] promotes the reaction [sodium arsenite results in increased secretion of LDHA protein] (PMID 38100851)
- [Polyethylene Terephthalates results in increased abundance of the compound] which affects the expression of LPCAT3 mRNA (PMID 39580014)
- [Polystyrenes results in increased abundance of the compound] which results in increased lipidation of and results in increased localization of MAP1LC3B protein (PMID 39532264)
- [Polyethylene Terephthalates results in increased abundance of the compound] which results in increased expression of MGLL mRNA (PMID 39580014)
- [Polystyrenes results in increased abundance of the compound] promotes the reaction [sodium arsenite results in increased expression of MGST1 mRNA] (PMID 38100851)
- [Polyethylene Terephthalates results in increased abundance of the compound] which results in increased expression of MMP1 mRNA (PMID 39580014)
- [Polyethylene Terephthalates results in increased abundance of the compound] which results in increased expression of MOGAT3 mRNA (PMID 39580014)
- [[Polystyrenes results in increased abundance of the compound] which co-treated with sodium arsenite] results in increased expression of MTMR7 mRNA (PMID 38100851)
- [Polystyrenes results in increased abundance of the compound] which results in decreased expression of NCAPG mRNA (PMID 38100851)
- [Polystyrenes results in increased abundance of the compound] which results in decreased expression of NCAPH mRNA (PMID 38100851)
- 3-methyladenine inhibits the reaction [[Polystyrenes results in increased abundance of the compound] which results in increased expression of NCOA4 protein] (PMID 39532264)
- [Polystyrenes results in increased abundance of the compound] which results in increased expression of NCOA4 protein (PMID 39532264)
- [Polystyrenes results in increased abundance of the compound] which results in decreased expression of NEIL3 mRNA (PMID 38100851)
- [the compound results in increased abundance of Polystyrenes] which results in increased expression of NLRP3 mRNA (PMID 39087870)
- [the compound results in increased abundance of Polystyrenes] which results in increased expression of NLRP3 protein (PMID 39087870)
- [Polyethylene Terephthalates results in increased abundance of the compound] which results in decreased expression of NRXN3 mRNA (PMID 39580014)
- [Polystyrenes results in increased abundance of the compound] which affects the expression of P2RX1 mRNA (PMID 38100851)
- [Polyethylene Terephthalates results in increased abundance of the compound] which results in decreased expression of PI4KA mRNA (PMID 39580014)
- [Polyethylene Terephthalates results in increased abundance of the compound] which results in decreased expression of PIK3C2A mRNA (PMID 39580014)
- [Polyethylene Terephthalates results in increased abundance of the compound] which results in decreased expression of PIP5KL1 mRNA (PMID 39580014)
- [Polystyrenes results in increased abundance of the compound] which results in decreased expression of PKLR mRNA (PMID 38100851)
- [Polyethylene Terephthalates results in increased abundance of the compound] which results in increased expression of PLCD3 mRNA (PMID 39580014)
- [Polyethylene Terephthalates results in increased abundance of the compound] which results in decreased expression of PLD4 mRNA (PMID 39580014)
- [Polyethylene Terephthalates results in increased abundance of the compound] which results in increased expression of PLPP4 mRNA (PMID 39580014)
- [Polyethylene Terephthalates results in increased abundance of the compound] which results in increased expression of PNPLA6 mRNA (PMID 39580014)
- [Polystyrenes results in increased abundance of the compound] which results in decreased expression of POLA2 mRNA (PMID 38100851)
- [Polystyrenes results in increased abundance of the compound] promotes the reaction [sodium arsenite results in increased expression of POMT2 mRNA] (PMID 38100851)
- ferrostatin-1 inhibits the reaction [[Polystyrenes results in increased abundance of the compound] which results in increased expression of PTGS2 mRNA] (PMID 39532264)
- ferrostatin-1 inhibits the reaction [[Polystyrenes results in increased abundance of the compound] which results in increased expression of PTGS2 protein] (PMID 39532264)
- [Polystyrenes results in increased abundance of the compound] which results in increased expression of PTGS2 mRNA (PMID 39532264)
- [Polystyrenes results in increased abundance of the compound] which results in increased expression of PTGS2 protein (PMID 39532264)
- [Polyethylene Terephthalates results in increased abundance of the compound] which results in increased expression of SERPINB2 mRNA (PMID 39580014)
- [Polystyrenes results in increased abundance of the compound] which affects the expression of SLC17A1 mRNA (PMID 38100851)
- [the compound results in increased abundance of Polystyrenes] which results in increased expression of SOD1 mRNA (PMID 38799687)
- [Polystyrenes results in increased abundance of the compound] which results in increased expression of SOD1 mRNA (PMID 39243830)
- [the compound results in increased abundance of Polystyrenes] which results in increased expression of SOD2 mRNA (PMID 38799687)
- [Polystyrenes results in increased abundance of the compound] which results in decreased expression of TBX4 mRNA (PMID 38100851)
- ferrostatin-1 inhibits the reaction [[Polystyrenes results in increased abundance of the compound] which results in increased expression of TGFB1 mRNA] (PMID 39532264)
- [the compound results in increased abundance of Polystyrenes analog] which results in increased expression of TGFB1 protein (PMID 39053876)
- [the compound results in increased abundance of Polystyrenes] which results in increased expression of TGFB1 protein (PMID 39053876)
- [Polystyrenes results in increased abundance of the compound] which results in increased expression of TGFB1 mRNA (PMID 39532264)
- [Polystyrenes results in increased abundance of the compound] which results in increased expression of TGFB1 protein (PMID 39532264)
- TLR4 protein affects the reaction [[Polystyrenes results in increased abundance of the compound] which results in increased secretion of TNF protein] (PMID 39971085)
- ferrostatin-1 inhibits the reaction [[Polystyrenes results in increased abundance of the compound] which results in increased expression of TNF mRNA] (PMID 39532264)
- [the compound results in increased abundance of Polystyrenes analog] which results in increased expression of TNF protein (PMID 39053876)
- [the compound results in increased abundance of Polystyrenes] which results in increased expression of TNF protein (PMID 39053876)
- [Polystyrenes results in increased abundance of the compound] which results in increased expression of TNF mRNA (PMID 39532264)
- [Polystyrenes results in increased abundance of the compound] which results in increased expression of TNF protein (PMID 39532264)
- [Polystyrenes results in increased abundance of the compound] which results in increased secretion of TNF protein (PMID 39971085)
- ICG 001 inhibits the reaction [[the compound results in increased abundance of Polystyrenes analog] which results in increased expression of VIM protein] (PMID 39053876)
- ICG 001 inhibits the reaction [[the compound results in increased abundance of Polystyrenes] which results in increased expression of VIM protein] (PMID 39053876)
- [the compound results in increased abundance of Polystyrenes analog] which results in increased expression of VIM protein (PMID 39053876)
- [the compound results in increased abundance of Polystyrenes] which results in increased expression of VIM protein (PMID 39053876)
- [the compound results in increased abundance of Polystyrenes] which results in decreased expression of WNT1 mRNA (PMID 39053876)
- [the compound results in increased abundance of Polystyrenes analog] which results in decreased expression of WNT10A mRNA (PMID 39053876)
- [the compound results in increased abundance of Polystyrenes] which results in decreased expression of WNT10A mRNA (PMID 39053876)
- [the compound results in increased abundance of Polystyrenes] which results in decreased expression of WNT10B mRNA (PMID 39053876)
- [the compound results in increased abundance of Polystyrenes] which results in decreased expression of WNT11 mRNA (PMID 39053876)
- [the compound results in increased abundance of Polystyrenes analog] which results in increased expression of WNT2 mRNA (PMID 39053876)
- [the compound results in increased abundance of Polystyrenes] which results in decreased expression of WNT2B mRNA (PMID 39053876)
- [the compound results in increased abundance of Polystyrenes analog] which results in increased expression of WNT3A mRNA (PMID 39053876)
- [the compound results in increased abundance of Polystyrenes analog] which results in increased expression of WNT4 mRNA (PMID 39053876)
- [the compound results in increased abundance of Polystyrenes analog] which results in increased expression of WNT4 protein (PMID 39053876)
- [the compound results in increased abundance of Polystyrenes] which results in increased expression of WNT4 mRNA (PMID 39053876)
- [the compound results in increased abundance of Polystyrenes] which results in increased expression of WNT4 protein (PMID 39053876)
- [the compound results in increased abundance of Polystyrenes analog] which affects the expression of WNT5A mRNA (PMID 39053876)
- [the compound results in increased abundance of Polystyrenes analog] which results in decreased expression of WNT5A mRNA (PMID 39053876)
- [the compound results in increased abundance of Polystyrenes] which results in increased expression of WNT5A mRNA (PMID 39053876)
- [the compound results in increased abundance of Polystyrenes analog] which results in decreased expression of WNT5B mRNA (PMID 39053876)
- [the compound results in increased abundance of Polystyrenes] which results in decreased expression of WNT5B mRNA (PMID 39053876)
- [the compound results in increased abundance of Polystyrenes analog] which results in increased expression of WNT6 mRNA (PMID 39053876)
- [the compound results in increased abundance of Polystyrenes analog] which results in increased expression of WNT7A mRNA (PMID 39053876)
- [the compound results in increased abundance of Polystyrenes analog] which results in decreased expression of WNT7B mRNA (PMID 39053876)
- [the compound results in increased abundance of Polystyrenes] which results in decreased expression of WNT8A mRNA (PMID 39053876)
- [the compound results in increased abundance of Polystyrenes analog] which results in increased expression of WNT8B mRNA (PMID 39053876)
- [the compound results in increased abundance of Polystyrenes analog] which results in decreased expression of WNT9A mRNA (PMID 39053876)
- [the compound results in increased abundance of Polystyrenes] which results in increased expression of WNT9B mRNA (PMID 39053876)
- [Polystyrenes results in increased abundance of the compound] promotes the reaction [sodium arsenite results in increased expression of XIAP mRNA] (PMID 38100851)

Compound: Microplastics (MeSH D000080545)
